Reaction catalysed:
- L-lombricine + ATP = N-phospho-L-lombricine + ADP + H(+)
Rhea reactions: L-lombricine + ATP = N-phospho-L-lombricine + ADP + H(+) (RHEA:23292)

Swiss-Prot proteins (2 in 2 organisms):
- Eisenia fetida (Red wiggler worm): O15991
- Lumbricus terrestris (Common earthworm): P11918

This is EC 2.7.3.5, lombricine kinase.
Class: Transferases (EC 2.-.-.-) > Transferring phosphorus-containing groups (EC 2.7.-.-) > Phosphotransferases with a nitrogenous group as acceptor (EC 2.7.3.-)
Comments:
- Also acts on methylated lombricines such as thalassemine; the specificity varies with the source species.
